Organism: Homo sapiens

Regulation collected from pathway and interaction resources:
AR (Androgen receptor) regulates transcription of [this gene product] [HTRIdb; PMID 20610535]

Intercellular roles and location: intracellular

Target: CAB39L
Identifier: Q9H9S4
Protein name: Calcium-binding protein 39-like